RHEA:32003: (+)-copalyl diphosphate = isopimara-8(14),15-diene + diphosphate

Left side:
- (+)-copalyl diphosphate [5α,9α,10β-labda-8(20),13-dien-15-yl diphosphate(3−)]: CHEBI:58635; formula C20H33O7P2, charge -3; SMILES C=C1CC[C@H]2C(C)(C)CCC[C@]2(C)[C@H]1CC/C(C)=C/COP(=O)([O-])OP(=O)([O-])[O-]
Right side:
- isopimara-8(14),15-diene: CHEBI:63708; formula C20H32, charge 0; SMILES C=C[C@]1(C)C=C2CC[C@H]3C(C)(C)CCC[C@]3(C)[C@H]2CC1
- diphosphate [diphosphate(3−)]: CHEBI:33019; formula HO7P2, charge -3; SMILES O=P([O-])([O-])OP(=O)([O-])O
Reaction SMILES (left to right): [H][C@@]12CCC(=C)[C@H](CC/C(C)=C/COP(=O)([O-])OP(=O)([O-])[O-])[C@@]1(C)CCCC2(C)C>>[H][C@]12CC[C@](C)(C=C)C=C1CC[C@@]1([H])C(C)(C)CCC[C@]21C.O=P([O-])([O-])OP(=O)([O-])O
Status: approved, chemically balanced.

Enzymes curated in Swiss-Prot (2 proteins, 2 organisms):
- Isodon rubescens (Rabdosia rubescens): KSL6, Isopimaradiene synthase (A0A1Z3GCD1; physiological direction left-to-right; experimental; PMID:28381502)
- Picea sitchensis (Sitka spruce) (Pinus sitchensis): TPS-Iso, Isopimaradiene synthase, chloroplastic (F2XF92; experimental; PMID:21385377)

Literature: PMID:21323642
